Epithelial ovarian cancer
Organism: Homo sapiens
Source: DisGeNet, disease

Members (17):
1. ABO, ATAD5, BRCA1, CDH1, CLDN7, CTNNB1, EHMT2, ERBB2, GPX6, OPCML, PIK3CA, RSPO1, STK11, STN1, SYNPO2, TP53, WNT4